Organism: Homo sapiens

Regulation collected from pathway and interaction resources:
1. E2F4 (Transcription factor E2F4) regulates transcription of [this gene product] [HTRIdb; PMID 17531812]

Intercellular roles and location: cell surface, plasma membrane, receptor, transmembrane

Target: OR4C13
Identifier: Q8NGP0
Protein name: Olfactory receptor 4C13